Reaction: PMF (MNXM01) [side 1] + Zn(2+) (MNXM729215) [side 1] = PMF (MNXM01) [side 2] + Zn(2+) (MNXM729215) [side 2]
Mass and charge balanced. Transport between compartments.
Compounds:
- PMF (MNXM01; mnx:PMF), H, charge 1, SMILES [H+]
- Zn(2+) (MNXM729215; chebi:29105), Zn, charge 2, SMILES [Zn+2]

The same reaction in each source database:
- BiGG: H+ [cytosol] + Zinc [cytosol] = H+ [extracellular] + Zinc [extracellular]
- MetaCyc: Zn2+ [outside] + H+ [outside] => Zn2+ [inside] + H+ [inside]
- Rhea: Zn(2+)(out) + H(+)(out) = Zn(2+)(in) + H(+)(in)
- ModelSEED: Zn2+ [outside] + H+ [outside] = Zn2+ [inside] + H+ [inside]
- VMH: h [extracellular] + Zinc [extracellular] => h [cytosol] + Zinc [cytosol]

Names: Zinc (Zn2+)-Iron (Fe2+) Permease (ZIP),; Zinc (Zn2+)-Iron (Fe2+) Permease (Zip),; Zn2+:proton symport
EC numbers: 2.A.55.2.3
Source identifiers: BiGG r2073, BiGG r2073_1, MetaCyc TRANS-RXN-346, Rhea 71195, ModelSEED rxn43657, VMH r2073
MetaNetX MNXR105981
